Organism: Homo sapiens

Components:
- CBX4 (E3 SUMO-protein ligase CBX4, UniProt O00257)
- BMI1 (Polycomb complex protein BMI-1, UniProt P35226)
- PHC2 (Polyhomeotic-like protein 2, UniProt Q8IXK0)
- RNF2 (E3 ubiquitin-protein ligase RING2, UniProt Q99496)

EC: 2.3.2.27
PDB structures: 2H0D, 7ND1
Evidence: biological system reconstruction evidence based on inference from background scientific knowledge used in manual assertion (ECO:0005547)
References: PMID 22325352, PMID 26711500, PMID 28087428, PMID 34009336, PMID 34680880

Complex: Polycomb repressive complex 1, RING2-PCGF4-CBX4-PHC2 variant
Complex Portal accession: CPX-7546
Also called: RING1B-BMI1-CBX4-PHC2 complex; cPRC1.4 complex; Canonical PRC1 complex

E3 ubiquitin-protein ligase that acts as a transcriptional repressor by mediating the monoubiquitination of Lys-119 of histone H2A, compacting chromatin, stalling RNA polymerase II and transcriptionally silencing genes critical for development. CBX4 contributes to the maintenance of epithelial identity in the developing epidermis by repressing non-epidermal gene expression programs.

Properties: The RNF2 and PCGF component associate through extensive contacts between partially hydrophilic surfaces of their RING fingers, forming a heterodimeric RING ubiquitin ligase. The Ub-like motif in RNF2 binds the CBX protein. Ub-like motifs of PCGF2/4 proteins bind PHC family members. PRC1 aggregates may form in a cooperativity-driven, hierarchical manner, for example through heterodimerization of RING1-RNF2. MBT domain (IPR004092) proteins are often found associated with these complexes.

Gene Ontology: histone ubiquitin ligase activity (H2A-K119 specific) (GO:0140862); chromatin (GO:0000785); negative regulation of DNA-templated transcription (GO:0045892); PRC1 complex (GO:0035102); heterochromatin formation (GO:0031507)